# capsule polysaccharide biosynthesis locus of Bacteroides fragilis (PUL0521)

Experimentally studied polysaccharide utilization locus (dbCAN-PUL).
Substrate: capsule polysaccharide
Direction: biosynthesis
Organism: Bacteroides fragilis
Genome: NC_006347.1, 957305-978417
Loci: BF0805-BF0827
Evidence: sequence homology analysis, microscopy
PMID: 20829291
CAZyme families: GT2,GT4
Paper: Twenty-eight divergent polysaccharide loci specifying within- and amongst-strain capsule diversity in three strains of Bacteroides fragilis. 20829291, Microbiology (Reading). 2010 Nov;156(Pt 11):3255-3269. doi: 10.1099/mic.0.042978-0. Epub 2010 Sep 9.

Comparison of the complete genome sequence of Bacteroides fragilis 638R, originally isolated in the USA, was made with two previously sequenced strains isolated in the UK (NCTC 9343) and Japan (YCH46). The presence of 10 loci containing genes associated with polysaccharide (PS) biosynthesis, each including a putative Wzx flippase and Wzy polymerase, was confirmed in all three strains, despite a lack of cross-reactivity between NCTC 9343 and 638R surface PS-specific antibodies by immunolabelling and microscopy. Genomic comparisons revealed an exceptional level of PS biosynthesis locus diversity. Of the 10 divergent PS-associated loci apparent in each strain, none is similar between NCTC 9343 and 638R. YCH46 shares one locus with NCTC 9343, confirmed by mAb labelling, and a second different locus with 638R, making a total of 28 divergent PS biosynthesis loci amongst the three strains. The lack of expression of the phase-variable large capsule (LC) in strain 638R, observed in NCTC 9343, is likely to be due to a point mutation that generates a stop codon within a putative initiating glycosyltransferase, necessary for the expression of the LC in NCTC 9343. Other major sequence differences were observed to arise from different numbers and variety of inserted extra-chromosomal elements, in particular prophages. Extensive horizontal gene transfer has occurred within these strains, despite the presence of a significant number of divergent DNA restriction and modification systems that act to prevent acquisition of foreign DNA. The level of amongst-strain diversity in PS biosynthesis loci is unprecedented.

Genes in order:

BF_RS03800 (rfbA), 1-888 (+)
BF_RS03805 (rfbC), 891-1460 (+)
BF_RS03810 (rfbB), 1462-2532 (+)
BF_RS03815, 2540-3988 (+): transporter, TC 2.A.66.2.6
BF_RS03820, 3995-5377 (+)
BF_RS03825, 5382-6362 (+)
BF_RS03830, 6349-7431 (+): signal transduction protein, Aminotran_1_2
BF_RS03835, 7457-8599 (+)
BF_RS03840, 8633-9475 (+): CAZyme, GT2 + GT2_Glycos_transf_2
BF_RS03845, 9477-10493 (+): CAZyme, GT4
BF_RS03850, 10497-11594 (+)
BF_RS03855, 11598-12719 (+)
BF_RS03860, 12709-13317 (+): transporter, TC 9.B.18.1.2
BF_RS03865, 13321-13962 (+)
BF_RS03870, 13975-14205 (+)
BF_RS03875, 14205-15260 (+)
BF_RS03880, 15266-16018 (+)
BF_RS03885, 16022-17071 (+)
BF_RS03890, 17075-17476 (+)
BF_RS03895, 17487-19076 (+)
BF_RS03900, 19078-19293 (+)
BF_RS03905, 19294-19893 (+)
BF_RS03910, 19980-21113 (+)